Hydrogen Peroxide (part 6 of 23)
Homo sapiens, Comparative Toxicogenomics Database, MeSH D006861

- inotodiol inhibits the reaction [Hydrogen Peroxide results in increased expression of FOXO3 mRNA] (PMID 35759867)
- [Medroxyprogesterone Acetate co-treated with 8-Bromo Cyclic Adenosine Monophosphate] inhibits the reaction [Hydrogen Peroxide results in increased expression of FOXO3 mRNA] (PMID 16709600)
- [Medroxyprogesterone Acetate co-treated with 8-Bromo Cyclic Adenosine Monophosphate] inhibits the reaction [Hydrogen Peroxide results in increased expression of FOXO3 protein] (PMID 16709600)
- nitroxoline inhibits the reaction [Hydrogen Peroxide results in decreased expression of and affects the localization of FOXO3 protein] (PMID 31638783)
- N-(N-(3,5-difluorophenacetyl)alanyl)phenylglycine tert-butyl ester promotes the reaction [Hydrogen Peroxide results in increased expression of FOXO3 protein] (PMID 25108166)
- Quercetin inhibits the reaction [Hydrogen Peroxide results in increased expression of FOXO3 protein] (PMID 25108166)
- MAP2K4 protein affects the reaction [Hydrogen Peroxide results in increased degradation of FTL protein] (PMID 16707465)
- FXN protein results in decreased susceptibility to Hydrogen Peroxide (PMID 22016819)
- [Hydrogen Peroxide co-treated with Theophylline] results in increased expression of GABARAPL1 protein (PMID 18951874)
- [Hydrogen Peroxide co-treated with Theophylline] results in increased expression of GABRR2 protein (PMID 18951874)
- GAD1 protein results in decreased susceptibility to Hydrogen Peroxide (PMID 15369822)
- chromium histidinate inhibits the reaction [Hydrogen Peroxide results in increased expression of GADD45A mRNA] (PMID 19902159)
- [Hydrogen Peroxide co-treated with Quinic Acid analog] results in increased expression of GADD45A mRNA (PMID 21751221)
- Hydrogen Peroxide promotes the reaction [arsenic trichloride results in increased expression of GADD45A protein] (PMID 16814109)
- chromium histidinate inhibits the reaction [Hydrogen Peroxide results in increased expression of GAPDH mRNA] (PMID 19902159)
- 4-((alpha-L-rhamnosyloxy)benzyl)isothiocyanate inhibits the reaction [Hydrogen Peroxide results in decreased expression of GCLC mRNA] (PMID 31521693)
- Curcumin inhibits the reaction [Hydrogen Peroxide results in decreased expression of GCLC mRNA] (PMID 31521693)
- MIR153 mRNA affects the reaction [Hydrogen Peroxide results in decreased expression of GCLC protein] (PMID 24866057)
- [formononetin co-treated with Hydrogen Peroxide] results in increased expression of GCLM protein (PMID 34077701)
- formononetin promotes the reaction [Hydrogen Peroxide results in increased expression of GCLM mRNA] (PMID 34077701)
- NFE2L2 protein affects the reaction [formononetin promotes the reaction [Hydrogen Peroxide results in increased expression of GCLM mRNA]] (PMID 34077701)
- NFE2L2 protein affects the reaction [Hydrogen Peroxide results in increased expression of GCLM protein] (PMID 35227738)
- Saponins inhibits the reaction [Hydrogen Peroxide results in decreased expression of GCLM mRNA] (PMID 29274434)
- Wortmannin inhibits the reaction [formononetin promotes the reaction [Hydrogen Peroxide results in increased expression of GCLM mRNA]] (PMID 34077701)
- Acetylcysteine inhibits the reaction [Hydrogen Peroxide results in decreased expression of GDF1 protein] (PMID 33360347)
- [Hydrogen Peroxide co-treated with Theophylline] results in decreased expression of GDF15 protein (PMID 18951874)
- GFER protein affects the susceptibility to Hydrogen Peroxide (PMID 14980112)
- [Hydrogen Peroxide co-treated with Theophylline] results in decreased expression of GGPS1 protein (PMID 18951874)
- er-xian decoction inhibits the reaction [Hydrogen Peroxide results in increased expression of GLB1 protein] (PMID 36567042)
- Estradiol inhibits the reaction [Hydrogen Peroxide results in increased expression of GLB1 protein] (PMID 36567042)
- nuciferine inhibits the reaction [Hydrogen Peroxide results in increased activity of GLB1 protein] (PMID 36500241)
- [frenolicin B results in decreased activity of GLRX3 protein] which results in increased abundance of Hydrogen Peroxide (PMID 30661989)
- GLS protein results in decreased susceptibility to Hydrogen Peroxide (PMID 24276018)
- [Hydrogen Peroxide co-treated with Theophylline] results in increased expression of GLS protein (PMID 18951874)
- GLS2 protein affects the susceptibility to Hydrogen Peroxide (PMID 24276018)
- [Hydrogen Peroxide co-treated with Theophylline] results in increased expression of GNB1 protein (PMID 18951874)
- gentian root extract inhibits the reaction [Hydrogen Peroxide results in increased expression of GOT1 protein] (PMID 37894611)
- [Hydrogen Peroxide co-treated with Theophylline] results in increased expression of GPATCH8 protein (PMID 18951874)
- Ascorbic Acid inhibits the reaction [Hydrogen Peroxide results in increased expression of GPR55 protein] (PMID 28285367)
- gentian root extract inhibits the reaction [Hydrogen Peroxide results in increased expression of GPT protein] (PMID 37894611)
- alpha-Tocopherol inhibits the reaction [Hydrogen Peroxide results in decreased expression of GPX1 mRNA] (PMID 36058301)
- chromium histidinate inhibits the reaction [Hydrogen Peroxide results in decreased expression of GPX1 mRNA] (PMID 19902159)
- dendrobine inhibits the reaction [Hydrogen Peroxide results in decreased expression of GPX1 mRNA] (PMID 36058301)
- GPX1 gene polymorphism affects the susceptibility to Hydrogen Peroxide (PMID 20444272)
- GPX1 protein affects the abundance of Hydrogen Peroxide (PMID 8824885)
- GPX1 protein results in decreased susceptibility to Hydrogen Peroxide (PMID 14660625, 1939125)
- GPX1 protein results in increased reduction of Hydrogen Peroxide (PMID 8428933)
- [Hydrogen Peroxide co-treated with Quinic Acid analog] results in decreased expression of GPX1 mRNA (PMID 21751221)
- myricitrin inhibits the reaction [Hydrogen Peroxide results in decreased activity of GPX1 protein] (PMID 23639522)
- Saponins inhibits the reaction [Hydrogen Peroxide results in decreased expression of GPX1 mRNA] (PMID 29274434)
- GPX2 protein results in increased reduction of Hydrogen Peroxide (PMID 8428933)
- GPX4 protein results in decreased susceptibility to Hydrogen Peroxide (PMID 14660625)
- [Hydrogen Peroxide co-treated with Theophylline] results in increased expression of GRK3 protein (PMID 18951874)
- [Hydrogen Peroxide co-treated with Theophylline] results in increased expression of GRM6 protein (PMID 18951874)
- Liraglutide inhibits the reaction [Hydrogen Peroxide results in decreased phosphorylation of GSK3B protein] (PMID 31173752)
- Mycophenolic Acid inhibits the reaction [Hydrogen Peroxide results in increased phosphorylation of GSK3B protein] (PMID 20302854)
- N-(oxo-5,6-dihydrophenanthridin-2-yl)-N,N-dimethylacetamide hydrochloride promotes the reaction [Hydrogen Peroxide results in increased phosphorylation of GSK3B protein] (PMID 30296409)
- Wortmannin inhibits the reaction [Liraglutide inhibits the reaction [Hydrogen Peroxide results in decreased phosphorylation of GSK3B protein]] (PMID 31173752)
- Ascorbic Acid inhibits the reaction [Hydrogen Peroxide results in increased activity of GSR protein] (PMID 28285367)
- [Hydrogen Peroxide co-treated with Quinic Acid analog] results in increased expression of GSS mRNA (PMID 21751221)
- 4-((alpha-L-rhamnosyloxy)benzyl)isothiocyanate inhibits the reaction [Hydrogen Peroxide results in decreased expression of GSTK1 mRNA] (PMID 31521693)
- Curcumin inhibits the reaction [Hydrogen Peroxide results in decreased expression of GSTK1 mRNA] (PMID 31521693)
- [HP gene polymorphism co-treated with GSTM1 gene polymorphism] affects the susceptibility to Hydrogen Peroxide (PMID 20444272)
- GSTP1 protein results in decreased susceptibility to Hydrogen Peroxide (PMID 15528046)
- GSTP1 protein results in increased degradation of and results in decreased susceptibility to Hydrogen Peroxide (PMID 15231573)
- [HP gene polymorphism co-treated with GSTT1 gene polymorphism] affects the susceptibility to Hydrogen Peroxide (PMID 20444272)
- GSTZ1 protein affects the metabolism of Hydrogen Peroxide (PMID 1846734)
- [Hydrogen Peroxide co-treated with Theophylline] results in decreased expression of H2AC18 protein (PMID 18951874)
- Acetylcysteine inhibits the reaction [Hydrogen Peroxide results in increased expression of H2AX protein] (PMID 35279910)
- Acetylcysteine inhibits the reaction [Hydrogen Peroxide results in increased phosphorylation of H2AX protein] (PMID 28300663)
- [Hydrogen Peroxide co-treated with 7,8-Dihydro-7,8-dihydroxybenzo(a)pyrene 9,10-oxide] results in increased phosphorylation of H2AX protein (PMID 18848825)
- [Hydrogen Peroxide co-treated with dibenzo(a,l)pyrene diol epoxide] results in increased phosphorylation of H2AX protein (PMID 18848825)
- MIRLET7G mRNA inhibits the reaction [Hydrogen Peroxide results in increased expression of H2AX protein] (PMID 25972194)
- [Hydrogen Peroxide co-treated with Theophylline] results in increased expression of H3C6 protein (PMID 18951874)
- Hydrogen Peroxide inhibits the reaction [Budesonide inhibits the reaction [IL1B protein results in increased acetylation of H4C16 protein]] (PMID 18951874)
- Theophylline inhibits the reaction [Hydrogen Peroxide inhibits the reaction [Budesonide inhibits the reaction [IL1B protein results in increased acetylation of H4C16 protein]]] (PMID 18951874)
- 2-(2-amino-3-methoxyphenyl)-4H-1-benzopyran-4-one inhibits the reaction [Hydrogen Peroxide results in increased expression of HBEGF mRNA] (PMID 12676768)
- SB 203580 inhibits the reaction [Hydrogen Peroxide results in increased expression of HBEGF mRNA] (PMID 12676768)
- Curcumin inhibits the reaction [Hydrogen Peroxide results in decreased activity of HDAC2 protein] (PMID 18421014)
- [Hydrogen Peroxide co-treated with Theophylline] results in decreased expression of HELQ protein (PMID 18951874)
- [Hydrogen Peroxide co-treated with Theophylline] results in decreased expression of HEMK1 protein (PMID 18951874)
- EUK-134 inhibits the reaction [Hydrogen Peroxide results in increased expression of HES1 protein] (PMID 25005833)
- N-(N-(3,5-difluorophenacetyl)alanyl)phenylglycine tert-butyl ester inhibits the reaction [Hydrogen Peroxide results in increased expression of HES1 protein] (PMID 25108166)
- Quercetin inhibits the reaction [Hydrogen Peroxide results in increased expression of HES1 protein] (PMID 25108166)
- HGF protein inhibits the reaction [Hydrogen Peroxide results in decreased expression of and results in increased cleavage of PARP1 protein] (PMID 31313457)
- HGF protein inhibits the reaction [Hydrogen Peroxide results in increased phosphorylation of MAPK1 protein] (PMID 31313457)
- HGF protein inhibits the reaction [Hydrogen Peroxide results in increased phosphorylation of MAPK3 protein] (PMID 31313457)
- HGF protein inhibits the reaction [Hydrogen Peroxide results in increased phosphorylation of MAPK8 protein] (PMID 31313457)
- delphinidin inhibits the reaction [Hydrogen Peroxide results in increased expression of HIF1A protein] (PMID 18603805)
- epigallocatechin gallate promotes the reaction [Warfarin inhibits the reaction [Hydrogen Peroxide results in increased expression of HIF1A protein]] (PMID 36162953)
- HIF1A protein affects the reaction [Hydrogen Peroxide results in increased cleavage of NOTCH1 protein] (PMID 25108166)
- HIF1A protein affects the reaction [Hydrogen Peroxide results in increased expression of HIF1A protein] (PMID 25108166)
- HIF1A protein affects the reaction [Hydrogen Peroxide results in increased expression of TP53 protein] (PMID 25108166)
- Hydrogen Peroxide results in increased expression of and affects the localization of HIF1A protein (PMID 32980322)
- N-(N-(3,5-difluorophenacetyl)alanyl)phenylglycine tert-butyl ester promotes the reaction [Hydrogen Peroxide results in increased expression of HIF1A protein] (PMID 25108166)
- Quercetin inhibits the reaction [Hydrogen Peroxide results in increased expression of HIF1A protein] (PMID 25108166)
- TGFB1 protein inhibits the reaction [Hydrogen Peroxide results in increased expression of HIF1A protein] (PMID 32980322)
- TGFB2 protein affects the reaction [Hydrogen Peroxide results in increased expression of HIF1A protein] (PMID 32980322)
- Warfarin inhibits the reaction [Hydrogen Peroxide results in increased expression of HIF1A protein] (PMID 36162953)
- delphinidin inhibits the reaction [Hydrogen Peroxide results in increased expression of HIF3A protein] (PMID 18603805)
- [Hydrogen Peroxide co-treated with Theophylline] results in increased expression of HINT1 protein (PMID 18951874)
- Hydrogen Peroxide promotes the reaction [HSPA1A protein binds to HMGB1 protein] (PMID 17513788)
- [isoquercitrin co-treated with Hydrogen Peroxide] results in increased expression of HMGCR mRNA (PMID 18032389)
- [isoquercitrin co-treated with Hydrogen Peroxide] results in increased expression of HMGCS1 mRNA (PMID 18032389)
- 1,10-phenanthroline inhibits the reaction [Hydrogen Peroxide results in increased expression of HMOX1 mRNA] (PMID 9747510)
- 2-(2-amino-3-methoxyphenyl)-4H-1-benzopyran-4-one inhibits the reaction [Hydrogen Peroxide results in increased expression of HMOX1 protein] (PMID 21366594)
- 2-(4-morpholinyl)-8-phenyl-4H-1-benzopyran-4-one affects the reaction [swietenine affects the reaction [Hydrogen Peroxide affects the expression of HMOX1 mRNA]] (PMID 36880193)
- 2-(4-morpholinyl)-8-phenyl-4H-1-benzopyran-4-one affects the reaction [swietenine affects the reaction [Hydrogen Peroxide affects the expression of HMOX1 protein]] (PMID 36880193)
- 2-(4-morpholinyl)-8-phenyl-4H-1-benzopyran-4-one inhibits the reaction [Hydrogen Peroxide affects the expression of HMOX1 protein] (PMID 36880193)
- 2-(4-morpholinyl)-8-phenyl-4H-1-benzopyran-4-one inhibits the reaction [Hydrogen Peroxide results in increased expression of HMOX1 protein] (PMID 21366594)
- 4-((alpha-L-rhamnosyloxy)benzyl)isothiocyanate inhibits the reaction [Hydrogen Peroxide results in decreased expression of HMOX1 mRNA] (PMID 31521693)
- Acetylcysteine inhibits the reaction [Hydrogen Peroxide results in increased expression of HMOX1 mRNA] (PMID 9747510)
- Acetylcysteine inhibits the reaction [Hydrogen Peroxide results in increased expression of HMOX1 protein] (PMID 27725188)
- alpha-Tocopherol inhibits the reaction [Hydrogen Peroxide results in decreased expression of HMOX1 mRNA] (PMID 36058301)
- alpha-Tocopherol inhibits the reaction [Hydrogen Peroxide results in decreased expression of HMOX1 protein] (PMID 36058301)
- Ascorbic Acid inhibits the reaction [Hydrogen Peroxide results in increased expression of HMOX1 protein] (PMID 28285367)
- astaxanthine inhibits the reaction [Hydrogen Peroxide results in increased expression of HMOX1 mRNA] (PMID 33212048)
- [butein results in increased expression of HMOX1 protein] inhibits the reaction [Hydrogen Peroxide results in increased abundance of Reactive Oxygen Species] (PMID 23318726)
- [butein results in increased expression of HMOX1 protein] which results in decreased susceptibility to Hydrogen Peroxide (PMID 23318726)
- [cobaltiprotoporphyrin results in increased activity of HMOX1 protein] inhibits the reaction [Hydrogen Peroxide results in increased abundance of Reactive Oxygen Species] (PMID 23318726)
- [cobaltiprotoporphyrin results in increased activity of HMOX1 protein] which results in decreased susceptibility to Hydrogen Peroxide (PMID 23318726)
- Curcumin inhibits the reaction [Hydrogen Peroxide results in decreased expression of HMOX1 mRNA] (PMID 31521693)
- dendrobine inhibits the reaction [Hydrogen Peroxide results in decreased expression of HMOX1 mRNA] (PMID 36058301)
- dendrobine inhibits the reaction [Hydrogen Peroxide results in decreased expression of HMOX1 protein] (PMID 36058301)
- [formononetin co-treated with Hydrogen Peroxide] results in increased expression of HMOX1 protein (PMID 34077701)
- formononetin promotes the reaction [Hydrogen Peroxide results in increased expression of HMOX1 mRNA] (PMID 34077701)
- HMOX1 protein affects the reaction [PINK1 protein affects the susceptibility to Hydrogen Peroxide] (PMID 21366594)
- [Hydrogen Peroxide co-treated with Butylated Hydroxyanisole] results in increased expression of HMOX1 mRNA (PMID 29486183)
- [Hydrogen Peroxide co-treated with loliolide] results in increased expression of HMOX1 mRNA (PMID 30231594)
- Hydrogen Peroxide promotes the reaction [TP53 protein binds to HMOX1 promoter] (PMID 21552291)
- Hydrogen Peroxide promotes the reaction [TP53 protein results in increased expression of HMOX1 mRNA] (PMID 21552291)
- Hydrogen Peroxide promotes the reaction [TP53 protein results in increased expression of HMOX1 protein] (PMID 21552291)
- IGF1 protein promotes the reaction [kurarinone inhibits the reaction [Hydrogen Peroxide results in decreased expression of HMOX1 mRNA]] (PMID 36114797)
- Kangen-karyu inhibits the reaction [Hydrogen Peroxide results in increased expression of HMOX1 protein] (PMID 16259763)
- kurarinone inhibits the reaction [Hydrogen Peroxide results in decreased expression of HMOX1 mRNA] (PMID 36114797)
- [Lycopene co-treated with Hydrogen Peroxide] results in increased expression of HMOX1 protein (PMID 28974442)
- NFE2L2 protein affects the reaction [dendrobine inhibits the reaction [Hydrogen Peroxide results in decreased expression of HMOX1 protein]] (PMID 36058301)
- NFE2L2 protein affects the reaction [formononetin promotes the reaction [Hydrogen Peroxide results in increased expression of HMOX1 mRNA]] (PMID 34077701)
- NFE2L2 protein affects the reaction [Hydrogen Peroxide results in decreased expression of HMOX1 protein] (PMID 36058301)
- NFE2L2 protein affects the reaction [Hydrogen Peroxide results in increased expression of HMOX1 mRNA] (PMID 29486183)
- NFE2L2 protein affects the reaction [Hydrogen Peroxide results in increased expression of HMOX1 protein] (PMID 29486183)
- PINK1 protein affects the reaction [Hydrogen Peroxide results in increased expression of HMOX1 protein] (PMID 21366594)
- swietenine affects the reaction [Hydrogen Peroxide affects the expression of HMOX1 mRNA] (PMID 36880193)
- swietenine affects the reaction [Hydrogen Peroxide affects the expression of HMOX1 protein] (PMID 36880193)
- TGFB1 protein affects the reaction [Hydrogen Peroxide affects the expression of HMOX1 protein] (PMID 32980322)
- [tin protoporphyrin IX results in decreased activity of HMOX1 protein] inhibits the reaction [3-butylidene-4,5,6,7-tetrahydro-6,7-dihydroxy-1(3H)-isobenzofuranone inhibits the reaction [Hydrogen Peroxide results in increased abundance of Reactive Oxygen Species]] (PMID 19961840)
- [tin protoporphyrin IX results in decreased expression of and results in decreased activity of HMOX1 protein] inhibits the reaction [butein inhibits the reaction [Hydrogen Peroxide results in increased abundance of Reactive Oxygen Species]] (PMID 23318726)
- TRAP1 protein affects the reaction [Hydrogen Peroxide results in increased expression of HMOX1 mRNA] (PMID 21366594)
- TRAP1 protein affects the reaction [Hydrogen Peroxide results in increased expression of HMOX1 protein] (PMID 21366594)
- Wortmannin inhibits the reaction [formononetin promotes the reaction [Hydrogen Peroxide results in increased expression of HMOX1 mRNA]] (PMID 34077701)
- HMOX2 protein results in decreased susceptibility to Hydrogen Peroxide (PMID 15589375)
- [Hydrogen Peroxide co-treated with Quinic Acid analog] results in increased expression of HMOX2 mRNA (PMID 21751221)
- chrysin inhibits the reaction [Hydrogen Peroxide results in decreased expression of HNF4A mRNA] (PMID 32220030)
- chrysin inhibits the reaction [Hydrogen Peroxide results in increased phosphorylation of HNF4A protein] (PMID 32220030)
- [HNRNPC protein binds to HNRNPC protein alternative form] which results in decreased susceptibility to Hydrogen Peroxide (PMID 16960656)
- [Hydrogen Peroxide co-treated with Theophylline] results in decreased expression of HNRNPH3 protein (PMID 18951874)
- HOXB13 protein results in increased susceptibility to Hydrogen Peroxide (PMID 24213000)
- [Hydrogen Peroxide co-treated with Theophylline] results in decreased expression of HSD17B14 protein (PMID 18951874)
- Hydrogen Peroxide results in increased expression of and results in decreased phosphorylation of HSPB1 protein (PMID 34581912)
- [HTN3 protein modified form co-treated with Copper co-treated with Ascorbic Acid] results in increased abundance of Hydrogen Peroxide (PMID 18975018)
- [HTN3 protein modified form co-treated with Copper co-treated with Cysteine] results in increased abundance of Hydrogen Peroxide (PMID 18975018)
- [Hydrogen Peroxide co-treated with Theophylline] results in decreased expression of HTRA2 protein (PMID 18951874)
- Copper promotes the reaction [IAPP protein results in increased chemical synthesis of Hydrogen Peroxide] (PMID 23793354)
- IAPP protein inhibits the reaction [[Copper co-treated with Glutathione] results in increased abundance of Hydrogen Peroxide] (PMID 23793354)
- IAPP protein results in decreased abundance of Hydrogen Peroxide (PMID 23793354)
- IAPP protein results in increased chemical synthesis of Hydrogen Peroxide (PMID 23793354)
- 9-phenanthrol inhibits the reaction [Hydrogen Peroxide results in increased secretion of ICAM1 protein] (PMID 28214884)
- anagliptin inhibits the reaction [Hydrogen Peroxide results in increased expression of ICAM1 mRNA] (PMID 31586451)
- Ascorbic Acid inhibits the reaction [Hydrogen Peroxide results in increased expression of ICAM1 mRNA] (PMID 25305479)
- Ascorbic Acid inhibits the reaction [Hydrogen Peroxide results in increased expression of ICAM1 protein] (PMID 25305479)
- [Glutathione co-treated with Hydrogen Peroxide] inhibits the reaction [TNF protein results in increased expression of ICAM1 protein] (PMID 20351055)
- Plant Extracts inhibits the reaction [Hydrogen Peroxide results in increased expression of ICAM1 mRNA] (PMID 25305479)
- Plant Extracts inhibits the reaction [Hydrogen Peroxide results in increased expression of ICAM1 protein] (PMID 25305479)
- Polysaccharides inhibits the reaction [Hydrogen Peroxide results in increased expression of ICAM1 mRNA] (PMID 25305479)
- Polysaccharides inhibits the reaction [Hydrogen Peroxide results in increased expression of ICAM1 protein] (PMID 25305479)
- [Hydrogen Peroxide co-treated with Theophylline] results in decreased expression of ICAM4 protein (PMID 18951874)
- [Hydrogen Peroxide co-treated with Theophylline] results in decreased expression of ICE2 protein (PMID 18951874)
- [GYY 4137 results in increased abundance of Hydrogen Sulfide] inhibits the reaction [Hydrogen Peroxide results in decreased expression of IDH2 protein] (PMID 26422756)
- SIRT3 protein affects the reaction [[GYY 4137 results in increased abundance of Hydrogen Sulfide] inhibits the reaction [Hydrogen Peroxide results in decreased expression of IDH2 protein]] (PMID 26422756)
- [Hydrogen Peroxide co-treated with Theophylline] results in decreased expression of IDUA protein (PMID 18951874)
- [Hydrogen Peroxide co-treated with Theophylline] results in decreased expression of IER2 protein (PMID 18951874)
- [alpha-cyano-(3,4-dihydroxy)-N-benzylcinnamide results in increased activity of IFNG protein] which results in decreased susceptibility to Hydrogen Peroxide (PMID 22440610)
- [Hydrogen Peroxide co-treated with Ionomycin co-treated with Tetradecanoylphorbol Acetate] results in decreased expression of IFNG mRNA (PMID 29594315)
- Hydrogen Peroxide inhibits the reaction [IFNG protein affects the localization of STAT1 protein] (PMID 15748169)
- Hydrogen Peroxide inhibits the reaction [IFNG protein results in increased phosphorylation of and results in increased activity of STAT1 protein] (PMID 15748169)
- [IL13 protein co-treated with IFNG protein] results in increased abundance of Hydrogen Peroxide (PMID 24518246)
- [Hydrogen Peroxide co-treated with Theophylline] results in increased expression of IFT122 protein (PMID 18951874)
- [Hydrogen Peroxide co-treated with Theophylline] results in decreased expression of IFT57 protein (PMID 18951874)
- [Hydrogen Peroxide co-treated with Theophylline] results in decreased expression of IFT88 protein (PMID 18951874)
- IGF1 protein promotes the reaction [kurarinone inhibits the reaction [Hydrogen Peroxide results in decreased expression of NQO1 mRNA]] (PMID 36114797)
- IGF1 protein promotes the reaction [kurarinone inhibits the reaction [Hydrogen Peroxide results in decreased phosphorylation of PIK3R1 protein]] (PMID 36114797)
- IGF1 protein results in decreased abundance of Hydrogen Peroxide (PMID 22843358)
- kurarinone inhibits the reaction [Hydrogen Peroxide results in decreased expression of IGF1 protein] (PMID 36114797)
- [Hydrogen Peroxide co-treated with Theophylline] results in increased expression of IKBIP protein (PMID 18951874)
- IKBKB protein affects the reaction [Hydrogen Peroxide results in increased expression of MMP9 mRNA] (PMID 26514923)
- N-(oxo-5,6-dihydrophenanthridin-2-yl)-N,N-dimethylacetamide hydrochloride inhibits the reaction [Hydrogen Peroxide affects the localization of IKBKG protein] (PMID 30296409)
- 6-(7-nitro-2,1,3-benzoxadiazol-4-ylthio)hexanol inhibits the reaction [benzyl isothiocyanate inhibits the reaction [Hydrogen Peroxide results in increased expression of IL13 mRNA]] (PMID 29667773)
- benzyl isothiocyanate inhibits the reaction [Hydrogen Peroxide results in increased expression of IL13 mRNA] (PMID 29667773)
- Hydrogen Peroxide inhibits the reaction [Dexamethasone inhibits the reaction [TNF protein results in increased secretion of IL18 protein]] (PMID 18951874)
- Theophylline inhibits the reaction [Hydrogen Peroxide inhibits the reaction [Dexamethasone inhibits the reaction [TNF protein results in increased secretion of IL18 protein]]] (PMID 18951874)
- gentian root extract inhibits the reaction [Hydrogen Peroxide results in increased expression of IL1A protein] (PMID 37894611)
- 2-methoxy-N-(3-methyl-2-oxo-1,2,3,4-tetrahydroquinazolin-6-yl)benzenesulfonamide inhibits the reaction [Hydrogen Peroxide promotes the reaction [IL1B protein results in increased expression of IL6 mRNA]] (PMID 24759736)
- 2-methoxy-N-(3-methyl-2-oxo-1,2,3,4-tetrahydroquinazolin-6-yl)benzenesulfonamide inhibits the reaction [Hydrogen Peroxide promotes the reaction [IL1B protein results in increased expression of IL6 protein]] (PMID 24759736)
- AS602868 inhibits the reaction [Hydrogen Peroxide promotes the reaction [IL1B protein results in increased expression of IL6 mRNA]] (PMID 24759736)
- AS602868 inhibits the reaction [Hydrogen Peroxide promotes the reaction [IL1B protein results in increased expression of IL6 protein]] (PMID 24759736)
- brusatol inhibits the reaction [Saponins inhibits the reaction [Hydrogen Peroxide results in increased expression of IL1B mRNA]] (PMID 29274434)
- Cannabidiol inhibits the reaction [Hydrogen Peroxide results in increased expression of IL1B mRNA] (PMID 33955754)
- Cannabidiol inhibits the reaction [Hydrogen Peroxide results in increased expression of IL1B protein] (PMID 33955754)
- diphenyliodonium inhibits the reaction [IL1B protein results in increased abundance of Hydrogen Peroxide] (PMID 10802230)
- Equol inhibits the reaction [Hydrogen Peroxide results in increased expression of IL1B mRNA] (PMID 39743035)
- Equol inhibits the reaction [Hydrogen Peroxide results in increased expression of IL1B protein] (PMID 39743035)
- [Hydrogen Peroxide co-treated with IL1B protein] promotes the reaction [RELA protein binds to IL6 promoter] (PMID 24759736)
- Hydrogen Peroxide promotes the reaction [IL1B protein affects the localization of and results in increased activity of RELA protein] (PMID 24759736)
- Hydrogen Peroxide promotes the reaction [IL1B protein promotes the reaction [RELA protein binds to IL6 promoter]] (PMID 24759736)
- Hydrogen Peroxide promotes the reaction [IL1B protein results in increased acetylation of RELA protein] (PMID 24759736)
- Hydrogen Peroxide promotes the reaction [IL1B protein results in increased expression of IL6 mRNA] (PMID 24759736)
- Hydrogen Peroxide promotes the reaction [IL1B protein results in increased expression of IL6 protein] (PMID 24759736)
- IL1B protein results in increased abundance of Hydrogen Peroxide (PMID 10802230)
- inotodiol inhibits the reaction [Hydrogen Peroxide results in increased expression of IL1B mRNA] (PMID 35759867)
- (+)-JQ1 compound inhibits the reaction [[Hydrogen Peroxide co-treated with IL1B protein] promotes the reaction [RELA protein binds to IL6 promoter]] (PMID 24759736)
- (+)-JQ1 compound inhibits the reaction [Hydrogen Peroxide promotes the reaction [IL1B protein results in increased expression of IL6 mRNA]] (PMID 24759736)
- (+)-JQ1 compound inhibits the reaction [Hydrogen Peroxide promotes the reaction [IL1B protein results in increased expression of IL6 protein]] (PMID 24759736)
